Transcription factor: CREB3L2 (cAMP responsive element binding protein 3 like 2)
Species: Homo sapiens
Database: OmniPath curated transcription factor targets

Targets, with the resources that list them (3):
- CYP11B2 (cytochrome P450 family 11 subfamily B member 2): KEGG-MEDICUS
- EGR1 (early growth response 1): KEGG-MEDICUS
- POU1F1 (POU class 1 homeobox 1): KEGG-MEDICUS
